Relations of Homo sapiens PPCS in KEGG, through Pathway Commons
The pairs below are inferred automatically from reactions and complexes. Any citations are for those, not for the pair itself.

PPCS catalyses a step that follows the step catalysed by AACS; AARS2; ADPRM; AK3; CARNS1; CARS2; DARS1; ENTPD3; FARSA; FHIT; GARS1; GGCT [PMID 11923312, 12906824, 17932939, 18515354]; HARS2; IARS1; IARS2; KARS1; LARS2; MARS1; NARS1; NUDT12; NUDT2; NUDT5; NUDT9; PARS2; PDE10A.
PPCS catalyses a step that follows the step catalysed by PDE11A; PDE1A; PDE1B; PDE1C; PDE2A; PDE3A; PDE3B; PDE4A; PDE4B; PDE4C; PDE4D; PDE5A; PDE6A; PDE6B; PDE6C; PDE6D; PDE6G; PDE6H; PDE7A; PDE7B; PDE8A; PDE8B; PDE9A; RARS1; RARS2.
PPCS catalyses a step that follows the step catalysed by SARS1; SARS2; TARS2; VARS1; WARS2; YARS2.
PPCS catalyses a step that precedes the step catalysed by CARNS1; CARS2; ENTPD3; NFS1.